APLP2: pathway-derived functional interactions
Reactome functional interaction network. Organism: Homo sapiens.

APLP2 acts on and is acted on by [activation, catalysis, same complex, shared input] FAM20C.
APLP2 is acted on by [activation] FAM20A.